Organism: Fusarium fujikuroi IMI 58289
Core enzymes: TC (Class1)

Genes, in cluster order
- ffsc6 (CCP20072.1; 371 aa, +): terpene synthase Ffsc6

References: PMID 23335243, doi:10.1002/cbic.201200695

The cluster makes (-)-alpha-acorenol (FunBGCs FBGC00603).